Target: ZFP42
Organism: Homo sapiens
Identifier: Q96MM3
Protein name: Zinc finger protein 42 homolog

Regulation collected from pathway and interaction resources:
RLIM (E3 ubiquitin-protein ligase RLIM) inhibits ZFP42 [SIGNOR; PMID 22596162]
POU5F1 (POU domain, class 5, transcription factor 1) induces transcription of ZFP42 [ExTRI, NTNU.Curated, Pavlidis2021, SIGNOR, TRRUST, DoRothEA confidence D; PMID 16714766, 17068183, 7945330, 9528758]
ZFP42 (Zinc finger protein 42 homolog) induces transcription of ZFP42 [ExTRI, NTNU.Curated, TFactS, DoRothEA confidence D; PMID 16714766, 20232320, 9528758]
NANOG (Homeobox protein NANOG) induces transcription of ZFP42 [ExTRI, GEREDB, NTNU.Curated; PMID 16714766, 20232320]
POU2F1 (POU domain, class 2, transcription factor 1) induces transcription of ZFP42 [ExTRI, NTNU.Curated, Pavlidis2021; PMID 7945330, 9528758]
POU3F1 (POU domain, class 3, transcription factor 1) induces transcription of ZFP42 [ExTRI, NTNU.Curated; PMID 9528758]
SOX2 (Transcription factor SOX-2) induces transcription of ZFP42 [ExTRI, NTNU.Curated; PMID 16714766]
YY1 (Transcriptional repressor protein YY1) induces transcription of ZFP42 [ExTRI, GEREDB, NTNU.Curated, TFactS, DoRothEA confidence D; PMID 20232320]

Intercellular roles and location: intracellular